A drug

Efficacy:
* Diagnostic aid (paramagnetic)

Name of this drug: Ferumoxsil (USP)
KEGG drug D04175
Also called: Gastromark (TN)

Classification:
* Anatomical Therapeutic Chemical (ATC) classification > V VARIOUS > V08 CONTRAST MEDIA > V08C MAGNETIC RESONANCE IMAGING CONTRAST MEDIA > V08CB Superparamagnetic contrast media > V08CB01 Ferumoxsil

Comment:
* ATC code: V08CB01

Cross-references:
* PubChem: 47206121
